KRT17P1 (Homo sapiens): relations recorded in Comparative Toxicogenomics Database

KRT17P1 is affected by S-(1,2-dichlorovinyl)-L-cysteine [PMID 35811015]; lipopolysaccharide [PMID 35811015].